Pathway: 3-phenylpropanoate degradation
Organism: Burkholderia orbicola (strain AU 1054)

Class: Aromatic compound metabolism

Member: 3-(3-hydroxy-phenyl)propionate/3-hydroxycinnamic acid hydroxylase, gene mhpA (Bcen_6487), UniProt Q1BGA7, EC 1.14.13.127
  3-(3-hydroxyphenyl)propanoate + NADH + O2 + H(+) = 3-(2,3-dihydroxyphenyl)propanoate + NAD(+) + H2O [RHEA:24785]
  (2E)-3-(3-hydroxyphenyl)prop-2-enoate + NADH + O2 + H(+) = (2E)-3-(2,3-dihydroxyphenyl)prop-2-enoate + NAD(+) + H2O [RHEA:27846]
  Cofactors: FAD
  Evidence for the pathway: by sequence model
